Pathway figure: E1A ‘throws the PIDD switch' to favor caspase-2-mediated apoptosis
Paper: Expression of adenoviral E1A throws the PIDD switch. Jay R Radke, et al. Cell Death Dis. 2017 Jan;8(1):e2527. PMC5386362, F1
Automatic matches of the figure's words to Homo sapiens gene names (unchecked): TNF, FASLG, TNFSF10, PIDD1, PDHA1, DHTKD1, NFKB1

Caption: E1A ‘throws the PIDD switch' to favor caspase-2-mediated apoptosis. Expression of E1A increases cellular sensitivity to both extrinsic and intrinsic apoptosis-inducing stimuli by altering several cellular mechanisms. E1A sensitizes cells to extrinsic apoptosis induced by members of the TNF-super family (TNF-α, Fas Ligand [FasL] and TRAIL) by increasing death receptor expression and caspase 8 activation and by repressing NF-κB dependent anti-apoptotic defenses. In the case of intrinsic apoptosis pathway triggering by DNA-damage-inducing stimuli, E1A might also repress the NF-κB dependent response, but the essential E1A activity is enhancement of processing of PIDD-C to PIDD-CC, which pushes the balance of intrinsic pathway activities toward caspase-2-dependent mitochondrial injury and cell death
